Syntrophic propionate-oxidizing bacteria in methanogenic systems
Syntrophic propionate-oxidizing bacteria in methanogenic systems. Maria Westerholm, et al. FEMS Microbiol Rev. 2022 Mar;46(2):fuab057. PMC8892533, F2

Generic illustration of the methylmalonyl-CoA pathway and main enzymatic complexes involved in the re-oxidation of reduced electron carriers, i.e. FADH, NADH and ferredoxin (Fd) and energy conservation in SPOB. Numbers 1–11 indicate the different steps of the pathways (see , , for details of the enzymes); (1) propionate-CoA transferase/acetate-CoA ligase; (2) methylmalonyl-CoA carboxyltransferase; (3) methylmalonyl-CoA epimerase; (4) methylmalonyl-CoA mutase; (5) succinyl-CoA synthetase; (6) succinate dehydrogenase; (7) fumarate hydratase; (8) malate dehydrogenase; (9) pyruvate carboxylase; (10) pyruvate-ferredoxin reductase and (11) acetate-CoA ligase Red arrows indicate steps putatively missing in Ca. Cloacimonetes. Dashed (orange and blue) arrows indicate putative reactions. Solid orange arrows indicate reactions that are putatively interconnected. [NiFe] and [FeFe] H2ase refer to [NiFe] and [FeFe] hydrogenase, respectively. SDH—succinate dehydrogenase, FDH—formate dehydrogenase, FdhC—formate transporter, MctC—propionate transporter, Rnf—ferredoxin:NADH reductase, Nfn—ferredoxin-dependent transhydrogenase and PAS (Per-Arnt-Sim)—a signaling domain that acts as molecular sensor. ΔG0` values were calculated for pH 7 (see , , for details of compounds involved in each reaction). Putative enzymatic complexes were identified based on the studies cited in the main text. To simplify the image, no separate subunits are visualized for the multimeric enzymes. D.thc—D. thermocisternus, D.thb—D. thermobenzoicussubsp.thermosyntrophicus, P.p—P. propionicicum, P.s—P. schinkii, P.t—P. thermopropionicum, S.f—S. fumaroxidans, Ca.C.a—Ca. Cloacamonas acidaminovorans, Ca.S.a—Ca. Syntrophopropionicum ammoniitolerans and Ca. S.t—Ca. Syntrophosphaera thermopropionivorans. 1This enzyme is a putative non-bifurcating and NADH-dependent only [FeFe] hydrogenase in Ca. Cloacimonetes (Losey et al. ). 2All syntrophic propionate-oxidising bacteria analysed possess in their genome genes encoding [FeFe] hydrogenases from the group B/C, but a PAS domian has been predicted only in the case of mesophilic bacteria belonging to the Peptococcaceae.

Text mining of the figure suggests these Homo sapiens genes: SF, AIP, SORD, DNAH8, BCR, IGKV3D-20, BRCA2, FANCD2, PSEN1, ATP8A2, WDTC1, PTPN5, ADH5, ALDH1L1, ARSL, AURKAIP1, CFLAR, CSN1S1, ATPAF1, DECR1, IGFBP7, SFPQ, TRIM31, SARDH, SDHB, SDS
